Candidate Homo sapiens genes, from OCR of the figure and alias matching: RHOA, FBXW7, VDAC3, FBXW5, LATS1, FBXL2, FOXM1, FBXL5, FBXO31, FBXO21, PDCD4, FBXO11, PTEN, FBXO2, CDH2

Caption: Different regulatory functions of F-box proteins in gastric cancer. PM: peritoneal metastasis; EMT: epithelial-mesenchymal transition; GFI1: Growth factor independence 1; RhoA: Ras homolog gene family member A; VDAC3: Voltage dependent anion channel 3; Brg1: Brahma related gene 1; FOXM1: Forkhead box M1; Snail1: snail family transcriptional repressor 1; Nr2f2: Nuclear receptor subfamily 2 group F member 2; LATS1: Large Tumor Suppressor Kinase 1; Hippo: Hippo signaling pathway; FAK-Src: focal adhesion kinase and c-Src signaling pathway; PDCD4: programmed cell death 4; PI3K/AKT: phosphatidylinositol 3-kinase/protein kinase B signaling pathway; PTEN: Phosphatase and tensin homolog; N-cadherin/Vimentin: the expression of interstitial markers
Paper: F-box proteins and gastric cancer: an update from functional and regulatory mechanism to therapeutic clinical prospects. Yanzhen Yang, et al. Int J Med Sci. 2024;21(8). PMC11186432, F4
Pathway figure: Different regulatory functions of F-box proteins in gastric cancer
